Ortholog: glycerol transport system ATP-binding protein
KEGG ortholog K17324
Symbol: glpS

[Pathways]
- ABC transporters (map02010)

[Functional classification]
- KEGG Orthology (KO) > Brite Hierarchies > Protein families: signaling and cellular processes > Transporters
- Transporters > ABC transporters, prokaryotic type > Saccharide, polyol, and lipid transporters > Glycerol transporter

[Cross-references]
- COG: COG3839
- TC: 3.A.1.1.35

[References]
- Ding H et al. Glycerol utilization by Rhizobium leguminosarum requires an ABC transporter and affects competition for nodulation. Microbiology 158:1369-78 (2012) doi:10.1099/mic.0.057281-0
